Curated chemical-gene interactions, Comparative Toxicogenomics Database
Organism: Oryctolagus cuniculus

Interactions in context:
- DHRS11 protein results in increased reduction of the compound (PMID 30926317)

Compound: acenaphthenequinone (MeSH C023722)
